Coenzyme F420 biosynthesis in Natrialba magadii (strain ATCC 43099 / DSM 3394 / CCM 3739 / CIP 104546 / IAM 13178 / JCM 8861 / NBRC 102185 / NCIMB 2190 / MS3) (Natronobacterium magadii)

Class: Cofactor biosynthesis

Member: 2-phospho-L-lactate guanylyltransferase, gene cofC (Nmag_2631), UniProt D3SYZ8, EC 2.7.7.68
  (2S)-2-phospholactate + GTP + H(+) = (2S)-lactyl-2-diphospho-5'-guanosine + diphosphate [RHEA:63424]
  Function: Guanylyltransferase that catalyzes the activation of (2S)-2-phospholactate (2-PL) as (2S)-lactyl-2-diphospho-5'-guanosine, via the condensation of 2-PL with GTP. It is involved in the biosynthesis of coenzyme F420, a hydride carrier cofactor.
  Evidence for the pathway: by sequence model
